2-amino-3,4-dimethylimidazo(4,5-f)quinoline
Bos taurus, Comparative Toxicogenomics Database, MeSH C036989

2-amino-3,4-dimethylimidazo(4,5-f)quinoline results in decreased activity of protein:
- PARP1 (PMID 17072025)
